MNXR168684: phycobiliprotein cysteine-84 phycobilin lyase

Reaction: apo-L-cysteinyl(84)-[allophycocyanin alpha-subunit] + (2R,3E)-phycocyanobilin = phycocyanobilin-L-cysteinyl(84)-[allophycocyanin alpha-subunit]
Not balanced or not checked.
Compounds:
- apo-L-cysteinyl(84)-[allophycocyanin alpha-subunit] (MNXM1090263; rheaG:11230)
- (2R,3E)-phycocyanobilin (MNXM1371522; chebi:85275), C33H36N4O6, charge -2, SMILES C/C=C1C(=C/C2=N/C(=C\C3=C(CCC(=O)[O-])C(C)=C(/C=C4\NC(=O)C(CC)=C4C)N3)C(CCC(=O)[O-])=C2C)/NC(=O)[C@@H]/1C
- phycocyanobilin-L-cysteinyl(84)-[allophycocyanin alpha-subunit] (MNXM1090272; rheaG:11241)
EC numbers: 4.4.1.29 (phycobiliprotein cysteine-84 phycobilin lyase)

The same reaction in each source database:
- Rhea 45496: phycocyanobilin-L-cysteinyl(84)-[allophycocyanin alpha-subunit] = apo-L-cysteinyl(84)-[allophycocyanin alpha-subunit] + (2R,3E)-phycocyanobilin
